EC 2.7.4.3: adenylate kinase (BRENDA) (part 7 of 7)

Thach, T.T.; Lee, S. New crystal structures of adenylate kinase from Streptococcus pneumoniae D39 in two conformations (2014), Acta Crystallogr. Sect. F, 70, 1468-1471.
Organisms: Streptococcus pneumoniae
Protein: adk (Q04ML5) (gene adk)
Natural substrates and products: ATP + AMP <=> 2 ADP
Metals and ions: Mg2+ (required)
Inhibitors (-): P1,P5-bis(adenosine-5'-)pentaphosphate (i.e. Ap5A, a two substrate-mimicking inhibitor, binding affinity of SpAdK to Ap5A is determined by isothermal titration calorimetry)
Function: the ligand-free enzyme structure reveals an open conformation; physiological function (adenylate kinases play a critical role in intercellular homeostasis by the interconversion of ATP and AMP to two ADP molecules)
Subunits: x * 24000, detagged recombinant enzyme, SDS-PAGE, x * 23721, sequence calculation
Molecular weight: 24000 Da
Crystal structure: purified recombinant enzyme in ligand-free and inhibitor Ap5A-bound states, hanging drop vapour diffusion method, mixing of 0.0025 ml of 10 mg/ml protein in 50 mM Tris-HCl, pH 7.5, 50-150 mM NaCl, 5 mM MgCl2, with 0.0025 ml reservoir solution containing 1.0 M sodium citrate, 0.1 M HEPES, pH 7.5 for the ligand-free crystals and 0.2 M sodium acetate, pH 7.2, 30% PEG 8000 for the inhibitor-bound crystals, 22°C, X-ray diffraction structure determination and analysis at 1.96 and 1.65 A resolution, respectively. SpAdK can crystallize promiscuously in different forms, and the open structure is flexible in conformation
Cloning: gene adk, recombinant expression of GST-tagged enzyme in Escherichia coli strain BL21(DE3)
Purification: recombinant GST-tagged enzyme from Escherichia coli strain BL21(DE3) by glutathione affinity chromatography and gel filtration, the GST moiety is cleaved using tobacco etch virus protease
Names used: ADK

Thach, T.T.; Luong, T.T.; Lee, S.; Rhee, D.K. Adenylate kinase from Streptococcus pneumoniae is essential for growth through its catalytic activity (2014), FEBS open bio, 4, 672-682.
Organisms: Streptococcus pneumoniae
Protein: adk (Q04ML5) (serotype 2, gene adk)
Natural substrates and products: ATP + AMP <=> 2 ADP
Metals and ions: Mg2+ (required)
Inhibitors (-): P1,P5-bis(adenosine-5'-)pentaphosphate (i.e. Ap5A)
Function: malfunction (rrecombinant expression of wild-type adk gene in fucose-inducible strains rescues a growth defect, but expression of the Arg89 mutant does not. Lack of functional SpAdK causes a growth defect in vivo, SpAdK deficiency abolishes pneumococcal growth); Arg89 is a key active site residue, enzyme structure comparisons; physiological function (SpAdK plays an essential role in pneumococcal growth and ATP synthesis, the enzyme is essential for growth through its catalytic activity, it controls cell growth via cellular energy homeostasis. SpAdK increases total cellular ATP levels regulated by fucose in the fucose-inducible strain)
Variants: construction of a conditional mutant using fucose inducible adk promoter, the D39 fucose-inducible adk strain; R89A (site-directed mutagenesis, inactive active site mutant)
pH optimum: 7.2 (assay at)
Temperature optimum: 37 °C (assay at)
Crystal structure: purified detagged recombinant enzyme free or in complex with inhibitor Ap5A, hanging drop vapour diffusion method, mixing of 0.0025 ml of 18 mg/ml protein in 50 mM Tris-HCl, pH 7.5, 150 mM NaCl, and 1 mM MgCl2, with 0.0025 ml of reservoir solution containing 2.0 M (NH4)2SO4, 0.1 M CHES, pH 9.5, 0.2 M Li2SO4, and 0.1 M CsCl2 for the ligand-free enzyme, and 0.1 M sodium acetate, 0.1 M sodium acetate, pH 4.6, 30% PEG 8000, and 50 mM NaF for the inhibitor-bound enzyme, 22°C, X-ray diffraction structure determination and analysis at 1.7 and 1.48 A resolution, respectively, molecular replacement using structures Marinibacillus marinus PDB ID 3FB4 and Burkholderia pseudomallei PDB ID 3GMT as search models
Cloning: gene adk, recombinant expression of wild-type adk gene in fucose-inducible strains rescues a growth defect, but expression of the Arg89 mutant does not. Recombinant expression of His-tagged enzyme in Escherichia coli strain BL21(DE3)
Purification: recombinant His-tagged enzyme from Escherichia coli strain BL21(DE3) by nickel affinity chromatography. The tag is cleaved using tobacco etch virus protease, followed by dialysis, gel filtration, and ultrafiltration
Names used: ADK

Wang, Y.; Gan, L.; Wang, E.; Wang, J. Exploring the dynamic functional landscape of adenylate kinase modulated by substrates (2013), J. Chem. Theory Comput., 9, 84-95.
Organisms: Escherichia coli, Geobacillus stearothermophilus, Homo sapiens, Saccharomyces cerevisiae
Reaction and mechanism: ATP + AMP = 2 ADP (induced-fit and change between open and closed conformation, random Bi-Bi reaction mechanism, the conformational change of the ADK enzyme very much follows two parallel stepwise pathways as a functional requirement for the double substrate catalysis) [Escherichia coli, Homo sapiens, Saccharomyces cerevisiae, Geobacillus stearothermophilus]
Natural substrates and products: ATP + AMP <=> 2 ADP [Escherichia coli, Homo sapiens, Saccharomyces cerevisiae, Geobacillus stearothermophilus]
Substrates and products: ATP + AMP <=> 2 ADP (substrate ligand-binding modeling, detailed overview) [Escherichia coli, Homo sapiens, Saccharomyces cerevisiae, Geobacillus stearothermophilus]
Metals and ions: Mg2+ (required) [Escherichia coli, Homo sapiens, Saccharomyces cerevisiae, Geobacillus stearothermophilus]
Function: enzyme adenylate kinase dynamics-function relationships, modelling using crystal structure PDB ID 1ANK, comparisons of different enzyme structures and substrate binding structures, detailed overview [Escherichia coli]; enzyme adenylate kinase dynamics-function relationships, modelling using crystal structure PDB ID 1DVR, comparisons of different enzyme structures and substrate binding structures, detailed overview [Saccharomyces cerevisiae]; enzyme adenylate kinase dynamics-function relationships, modelling using crystal structure PDB ID 1ZIN, comparisons of different enzyme structures and substrate binding structures, detailed overview [Geobacillus stearothermophilus]; enzyme adenylate kinase dynamics-function relationships, modelling using crystal structure PDB ID 2BBW, comparisons of different enzyme structures and substrate binding structures, detailed overview [Homo sapiens]
Names used: ADK [Escherichia coli, Homo sapiens, Saccharomyces cerevisiae, Geobacillus stearothermophilus]

Moon, S.; Bae, E. Crystal structures of thermally stable adenylate kinase mutants designed by local structural entropy optimization and structure-guided mutagenesis (2014), J. Korean Soc. Appl. Biol. Chem., 57, 661-665.
Organisms: Bacillus subtilis, Bacillus subtilis 168, Geobacillus stearothermophilus, Sporosarcina globispora
Protein: adk (P16304) (gene adk) [Bacillus subtilis, Bacillus subtilis 168]; adk (P27142) (gene adk) [Geobacillus stearothermophilus]; adk (P84139) (gene adk) [Sporosarcina globispora]
Function: optimization of stabilizing interactions connecting distant polypeptide regions, Lys19-Glu202 and Arg116-Glu198 ion pairs are formed in enzyme mutant AKm1, hydrophobic packing is improved by incorporating Tyr109, Val193, and Ile211 into enzyme mutant AKm2 [Bacillus subtilis, Geobacillus stearothermophilus, Sporosarcina globispora]
Variants: construction of chimeric adenylate kinase mutants designed by local structural entropy optimization and structure-guided mutagenesis. Generation of LSE-optimized AK variant (AKlse, formerly known as AKlse4) by substituting residues from a mesophilic Bacillus subtilis AKmeso with those of psychrophilic Bacillus globisporus and thermophilic Geobacillus stearothermophilus AKs, AKpsycrho and AKthermo, respectively. Using this AKlse as a template, two additional stable AK mutants, AKm1 and AKm2, formerly known as AKlse4m1 and AKlse4m2, respectively, are generated. Mutant crystals structures analysis, detailed overview [Bacillus subtilis, Geobacillus stearothermophilus, Sporosarcina globispora]
Crystal structure: purified recombinant enzyme mutants AKm1 and AKm2 in complex with inhibitor Ap5A, hanging drop vapour diffusion method, mixing of 30 mg/ml AKm1 or 18 mg/ml AKm2 in 10 mM HEPES pH 7.0, and 4 mM Ap5A, with an equal amount of a reservoir solution containing 18% w/v PEG 3350, 100 mM lithium sulfate, and 100 mM Bis-Tris, pH 5.5, for mutant AKm1 and containing 22% w/v PEG 3350, and 200 mM calcium chloride for mutant AKm2, 20°C, X-ray diffraction structure determination and analysis at 2.990 and 1.65 A resolution, respectively [Bacillus subtilis, Geobacillus stearothermophilus, Sporosarcina globispora]
Cloning: gene adk, recombinant expression of His-tagged mutant AKm1 and AKm2 enzymes in Escherichia coli [Bacillus subtilis, Geobacillus stearothermophilus, Sporosarcina globispora]
Purification: recombinant His-tagged mutant AKm1 and AKm2 enzymes from Escherichia coli by nickel affinity chromatography and gel filtration [Bacillus subtilis, Geobacillus stearothermophilus, Sporosarcina globispora]
Names used: AKlse4 [Bacillus subtilis]; AKmeso [Bacillus subtilis]; AKpsycrho [Sporosarcina globispora]; AKthermo [Geobacillus stearothermophilus]

Vieille, C.; Sriprapundh, D.; Savchenko, A.; Kang, S.; Krishnamurthy, H.; Gregory Zeikus, J. Thermostability mechanisms in enzymes from Thermotoga neapolitana and Pyrococcus furiosus (2001), J. Microbiol., 39, 245-249 .
Organisms: Thermotoga neapolitana
Protein: adk (Q8GGL2)
Metals and ions: Zn2+ contains one Zn2+ per enzyme molecule. EDTA treatments of 1 h at 75°C or 80°C is necessary to deplete the enzyme from its Zn2+. Presence of four Zn2+ liganding cysteines. Zn2+ is not necessary for enzyme activity
Subunits: monomer 1 * 25000
Temperature optimum: 80
Names used: ADK
Temperature Range [°C]: 30 80 30°C: activity at, 80°C: optimum
Temperature Stability [°C]: 99.1 melting temperature

Lammens, A.; Hopfner, K. Structural basis for adenylate kinase activity in ABC ATPases (2010), J. Mol. Biol., 401, 265-273 .
Organisms: Pyrococcus furiosus
Protein: smc (Q8TZY2)
Substrates and products: 2 ADP -> ATP + AMP (pfSMCnbd possesses reverse adenylate kinase activity. In adenylate kinase reactions, ATP binds to its canonical binding site while AMP binds to the Q-loop glutamine and a hydration water of the Mg2+ ion. Furthermore, mutational analysis indicates that adenylate kinase reaction occurs in the engaged pfSMCnbd dimer and requires the Signature motif for phosphate transfer)
pH optimum: 7.5 (assay at)
Temperature optimum: 55 °C (assay at)
Crystal structure: crystal structure of the nucleotide-binding domain of the Pyrococcus furiosus structural maintenance of chromosome protein (pfSMCnbd) in complex with the adenylate kinase inhibitor P1,P5-di(adenosine-5')pentaphosphate
Names used: pfSMCnbd; structural maintenance of chromosome protein

Mehaffey, M.R.; Cammarata, M.B.; Brodbelt, J.S. Tracking the catalytic cycle of adenylate kinase by ultraviolet photodissociation mass spectrometry (2018), Anal. Chem., 90, 839-846 .
Organisms: Homo sapiens
Protein: AK1 (P00568)
Natural substrates and products: ATP + AMP -> 2 ADP
Substrates and products: ATP + AMP -> 2 ADP (tracking of the catalytic cycle of adenylate kinase by ultraviolet photodissociation mass spectrometry)
Inhibitors (-): P1,P4-di(adenosine) tetraphosphate
Names used: adenylate kinase isoenzyme 1; AK1

Onuk, E.; Badger, J.; Wang, Y.J.; Bardhan, J.; Chishti, Y.; Akcakaya, M.; Brooks, D.H.; Erdogmus, D.; Minh, D.D.L.; Makowski, L. Effects of catalytic action and ligand binding on conformational ensembles of adenylate kinase (2017), Biochemistry, 56, 4559-4567 .
Organisms: Escherichia coli, Escherichia coli K12
Protein: adk (P69441) [Escherichia coli, Escherichia coli K12]
Natural substrates and products: ATP + AMP -> 2 ADP [Escherichia coli, Escherichia coli K12]
Substrates and products: ATP + AMP -> 2 ADP (the results of the study are more consistent with proposals that adenylate kinase belongs to a group of enzymes in which substrate binding is the predominant mechanism for driving the protein into a catalytically active state, rather than the population-shift model) [Escherichia coli, Escherichia coli K12]

Yang, F.; Li, H. Expression of adenylate kinase fused MEK1R4F in Escherichia coli and its application in ERK phosphorylation (2017), Biotechnol. Lett., 39, 1553-1558 .
Organisms: Escherichia coli
Cloning: expression in Escherichia coli BL21 (DE3). Adenylate kinase is used as a soluble tag to facilitate MEK1R4F protein expression and its application in large-scale phosphorylated ERK1/2 preparation and purification
Application: adenylate kinase is used as a soluble tag to facilitate MEK1R4F protein expression and its application in large-scale phosphorylated ERK1/2 preparation and purification

Ghosh, P.; Luong, T.T.; Shah, M.; Thach, T.T.; Choi, S.; Lee, S.; Rhee, D.K. Adenylate kinase potentiates the capsular polysaccharide by modulating Cps2D in Streptococcus pneumoniae D39 (2018), Exp. Mol. Med., 50, 116 .
Organisms: Streptococcus pneumoniae
Protein: adk (Q04ML5)
Natural substrates and products: ATP + AMP -> 2 ADP
Function: physiological function (adenylate kinase potentiates the capsular polysaccharide by modulating Cps2D in Streptococcus pneumoniae D39. Interaction between SpAdK and Cps2D plays an important role in enhancing Cps2D phosphorylation, which results in increased synthesis of capsular polysaccharide)
Names used: SpAdK

Arai, K.; Inoue, A.; Ojima, T. Isolation and characterization of an adenylate kinase from the lateral muscle of bastard halibut Paralichthys olivaceus (2020), Fish. Sci., 86, 385-394 .
Organisms: Gallus gallus, Paralichthys olivaceus
Protein: AK1 (P05081) [Gallus gallus]
Substrates and products: 2 ADP <=> ATP + AMP [Paralichthys olivaceus, Gallus gallus]; ATP + AMP <=> 2 ADP [Gallus gallus]; ATP + AMP <=> 2 ADP (the molar ratio for ATP:ADP:AMP in the equilibrium state of the reaction is about 1:1:1) [Paralichthys olivaceus]
Metals and ions: K+ (100 mM, optimal concentration) [Paralichthys olivaceus]; K+ (150 mM, optimal concentration) [Gallus gallus]
Function: physiological function (the enzyme catalyzes a principal step in adenine nucleotide metabolism and cellular energy homeostasis) [Paralichthys olivaceus, Gallus gallus]
Source tissue: muscle (breast muscle) [Gallus gallus]; muscle (lateral muscle) [Paralichthys olivaceus]
Subunits: monomer (1 * 22000, SDS-PAGE) [Paralichthys olivaceus, Gallus gallus]
Molecular weight: 22000 Da (SDS-PAGE, gel filtration) [Paralichthys olivaceus, Gallus gallus]
pH optimum: 7 [Paralichthys olivaceus, Gallus gallus]
Temperature optimum: 40 °C [Paralichthys olivaceus]; 50-60 °C [Gallus gallus]
Temperature range: 20-50 °C (20°C: about 40% of maximal activity, 50°C: about 90% of maximal activity) [Paralichthys olivaceus]; 30-60 °C (30°C: about 45% of maximal activity, 50-60°C: maximal activity, 70°C: about 10% of maximal activity) [Gallus gallus]
pH stability: 4.5-10.5 (0°C, 3 h, less than 50% loss of activity) [Paralichthys olivaceus]; 4.5-8.5 (0°C, 3 h, less than 40% loss of activity) [Gallus gallus]
Thermal stability: 46 °C (30 min, 50% inactivation) [Gallus gallus]; 54 °C (30 min, 50% inactivation) [Paralichthys olivaceus]
Purification: column chromatographies on TOYOPEARL SP-650 M and Superdex 75 10/300 [Paralichthys olivaceus, Gallus gallus]

Klepinin, A.; Zhang, S.; Klepinina, L.; Rebane-Klemm, E.; Terzic, A.; Kaambre, T.; Dzeja, P. Adenylate kinase and metabolic signaling in cancer cells (2020), Front. Oncol., 10, 660 .
Organisms: Homo sapiens
Protein: AK2 (P54819)
Function: malfunction (adenylate kinase deficiency disrupts cell energetics and causes severe human diseases. Knockdown of overexpressed AK2 in human lung adenocarcinoma cells suppresses proliferation, migration, and invasion as well as induced apoptosis and autophagy); physiological function (adenylate kinase is the critical enzyme in the metabolic monitoring of cellular adenine nucleotide homeostasis. It also directs adenylate kinase/AMP/adenine nucleotide translocase signaling controlling cell cycle and proliferation, and ATP energy transfer from mitochondria to distribute energy among cellular processes. Adenylate kinase 2 and mitochondrial creatine kinase interplay in malignant transformation. Adenylate kinase modulate tumor cell response to survive under oxidative stress)
Localisation: mitochondrion
Names used: adenylate kinase 2; AK2

Boonrueng, C.; Tangpranomkorn, S.; Yazhisai, U.; Sirikantaramas, S. Molecular cloning, subcellular localization and characterization of two adenylate kinases from cassava, Manihot esculenta Crantz cv. KU50 (2016), J. Plant Physiol., 204, 66-73 .
Organisms: Manihot esculenta
Protein: A0A1B0RMR2, A0A1B0RMR7 (A0A1B0RMR2: Crantz cv. KU50; A0A1B0RMR7: Crantz cv. KU50)
Substrates and products: 2 ADP <=> ATP + AMP (the Escherichia coli-produced recombinant enzyme preferrs forward reaction that produces ATP); 2 ADP <=> ATP + AMP (the Escherichia coli-produced recombinant enzyme prefers forward reaction that produces ATP); ATP + AMP <=> 2 ADP
Function: physiological function (MeADK2 might play a vital role in energy homeostasis in cassava mitochondria); physiological function (the enzyme plays an important role in cellular energy homeostasis)
Localisation: mitochondrion
Source tissue: leaf (MeADK1 and MeADK2 in 2-month-old leaves have similar expression patterns under a diurnal light-dark cycle. MeADK2 transcripts are expressed at much higher levels than MeADK1 in 5-month-old leaves and roots); root (MeADK2 transcripts are expressed at much higher levels than MeADK1 in 5-month-old leaves and roots); root (MeADK2 transcripts ise expressed at much higher levels than MeADK1 in 5-month-old leaves and roots)
Names used: MeADK1; MeADK2

Cui, D.; Ren, W.; Li, W.; Wang, W. Molecular simulations of substrate release and coupled conformational motions in adenylate kinase (2016), J. Theor. Comput. Chem., 15, 1650004.
Organisms: Escherichia coli, Escherichia coli K12
Protein: adk (P69441) [Escherichia coli, Escherichia coli K12]
Natural substrates and products: 2 ADP <=> ATP + AMP (the enzyme plays a key role in maintaining the balance of ADP and ATP in cell) [Escherichia coli, Escherichia coli K12]; ATP + AMP <=> 2 ADP (the enzyme plays a key role in maintaining the balance of ADP and ATP in cell) [Escherichia coli, Escherichia coli K12]
Substrates and products: 2 ADP <=> ATP + AMP (molecular simulations of substrate release and coupled conformational motions in adenylate kinase) [Escherichia coli, Escherichia coli K12]; ATP + AMP <=> 2 ADP (molecular simulations of substrate release and coupled conformational motions in adenylate kinase) [Escherichia coli, Escherichia coli K12]
Function: physiological function (the enzyme plays a key role in maintaining the balance of ADP and ATP in cell) [Escherichia coli]

Ionescu, M.I.; Oniga, O. Molecular docking evaluation of (E)-5-arylidene-2-thioxothiazolidin-4-one derivatives as selective bacterial adenylate kinase inhibitors (2018), Molecules, 23, 1076 .
Organisms: Escherichia coli, Escherichia coli K12, Streptococcus pneumoniae
Protein: adk (P69441) [Escherichia coli, Escherichia coli K12]; adk (Q04ML5) (serotype 2) [Streptococcus pneumoniae]
Inhibitors (-): (5E)-5-[(2-bromophenyl)methylidene]-2-sulfanylidene-1,3-thiazolidin-4-one [Escherichia coli, Streptococcus pneumoniae]; (5E)-5-[(3-bromophenyl)methylidene]-2-sulfanylidene-1,3-thiazolidin-4-one [Escherichia coli, Streptococcus pneumoniae]
Ki: 0.000497 mM for (5E)-5-[(3-bromophenyl)methylidene]-2-sulfanylidene-1,3-thiazolidin-4-one (closed conformation, pH and temperature not specified in the publication) [Escherichia coli]; 0.00213 mM for (5E)-5-[(2-bromophenyl)methylidene]-2-sulfanylidene-1,3-thiazolidin-4-one (closed conformation, pH and temperature not specified in the publication) [Streptococcus pneumoniae]; 0.00422 mM for (5E)-5-[(2-bromophenyl)methylidene]-2-sulfanylidene-1,3-thiazolidin-4-one (open conformation, pH and temperature not specified in the publication) [Streptococcus pneumoniae]; 0.00468 mM for (5E)-5-[(2-bromophenyl)methylidene]-2-sulfanylidene-1,3-thiazolidin-4-one (closed conformation, pH and temperature not specified in the publication) [Escherichia coli]; 0.00592 mM for (5E)-5-[(3-bromophenyl)methylidene]-2-sulfanylidene-1,3-thiazolidin-4-one (closed conformation, pH and temperature not specified in the publication) [Streptococcus pneumoniae]; 0.01326 mM for (5E)-5-[(2-bromophenyl)methylidene]-2-sulfanylidene-1,3-thiazolidin-4-one (open conformation, pH and temperature not specified in the publication) [Escherichia coli]; 0.03712 mM for (5E)-5-[(3-bromophenyl)methylidene]-2-sulfanylidene-1,3-thiazolidin-4-one (open conformation, pH and temperature not specified in the publication) [Streptococcus pneumoniae]; 0.05417 mM for (5E)-5-[(3-bromophenyl)methylidene]-2-sulfanylidene-1,3-thiazolidin-4-one (open conformation, pH and temperature not specified in the publication) [Escherichia coli]

Tuekenmez, H.; Magnussen, H.M.; Kovermann, M.; Bystroem, A.; Wolf-Watz, M. Linkage between fitness of yeast cells and adenylate kinase catalysis (2016), PLoS ONE, 11, e0163115 .
Organisms: Saccharomyces cerevisiae, Saccharomyces cerevisiae UMY3669
Function: physiological function (cytosolic adenylate kinase is required for yeast viability. The relative fitness of the yeast strains is depending on the level of adenylate kinase activity) [Saccharomyces cerevisiae]
Localisation: cytosol [Saccharomyces cerevisiae]
Variants: K13Q (catalytically dead but properly folded variant) [Saccharomyces cerevisiae]
Names used: ADK [Saccharomyces cerevisiae]

Wang, Y.; Makowski, L. Fine structure of conformational ensembles in adenylate kinase (2018), Proteins, 86, 332-343 .
Organisms: Escherichia coli, Escherichia coli K12
Protein: adk (P69441) [Escherichia coli, Escherichia coli K12]
Natural substrates and products: ATP + AMP -> 2 ADP [Escherichia coli, Escherichia coli K12]
Substrates and products: ATP + AMP -> 2 ADP (the enzyme has 3 domains, the LID, NMP, and CORE domains, that undergo large conformational rearrangements during catalytic cycle of adenylate kinase. The pathway from open to closed forms is explored using coarse-grained molecular dynamics trajectories of adenosine kinase calculated by GROMACS using a SMOG model and classify the conformations within the resultant trajectories by K-means clustering) [Escherichia coli, Escherichia coli K12]
Metals and ions: Mg2+ (dependent on Mg2+) [Escherichia coli]
Function: physiological function (the reaction is a major player in cellular energy homeostasis and the isoform network of adenylate kinase plays an important role in AMP metabolic signaling circuits) [Escherichia coli]

Ye, C.; Ding, C.; Ma, R.; Wang, J.; Zhang, Z. Electrostatic interactions determine entrance/release order of substrates in the catalytic cycle of adenylate kinase (2019), Proteins, 87, 337-347 .
Organisms: Escherichia coli, Escherichia coli K12
Protein: adk (P69441) [Escherichia coli, Escherichia coli K12]
Natural substrates and products: ATP + AMP -> 2 ADP (the enzyme is involved in regulating concentration of ATP in cells) [Escherichia coli, Escherichia coli K12]
Substrates and products: ATP + AMP -> 2 ADP (electrostatic interactions determine entrance and release order of substrates in the catalytic cycle of adenylate kinase) [Escherichia coli, Escherichia coli K12]
Function: physiological function (the enzyme is involved in regulating concentration of ATP in cells) [Escherichia coli]
Subunits: monomer [Escherichia coli]

Moon, S.; Kim, J.; Bae, E. Structural analyses of adenylate kinases from Antarctic and tropical fishes for understanding cold adaptation of enzymes (2017), Sci. Rep., 7, 16027 .
Organisms: Danio rerio, Notothenia coriiceps, Poecilia reticulata, Xiphophorus maculatus
Protein: ak1 (Q68EH2) [Danio rerio]; A0A2R2JFU5 [Notothenia coriiceps]
Variants: I28V/I118V/I173V (lower temperature stability than wild-type enzyme) [Danio rerio]; S48A (Tm-value is 36.0°C, compared to 33.8°C for the wild-type enzyme) [Notothenia coriiceps]; T188K (Tm-value is 30.7°C, compared to 33.8°C for the wild-type enzyme) [Notothenia coriiceps]; V118I (Tm-value is 36.6°C, compared to 33.8°C for the wild-type enzyme) [Notothenia coriiceps]; V118I/V173I (Tm-value is 41.4°C, compared to 33.8°C for the wild-type enzyme) [Notothenia coriiceps]; V173I (Tm-value is 36.3°C, compared to 33.8°C for the wild-type enzyme) [Notothenia coriiceps]; V28I (Tm-value is 38.8°C, compared to 33.8°C for the wild-type enzyme) [Notothenia coriiceps]; V28I/V118I/V173I (Tm-value is 45.1°C, compared to 33.8°C for the wild-type enzyme) [Notothenia coriiceps]
Thermal stability: 30.7 °C (T-value, mutant enzyme T188K) [Notothenia coriiceps]; 33.8 °C (T-value, wild-type enzyme) [Notothenia coriiceps]; 36 °C (T-value, mutant enzyme S48A) [Notothenia coriiceps]; 36.2 °C (T-value, mutant enzyme V173I) [Notothenia coriiceps]; 36.2 °C (T-value, mutant enzyme I28V/I118V/I173V) [Danio rerio]; 36.6 °C (T-value, mutant enzyme V118I) [Notothenia coriiceps]; 38.8 °C (T-value, mutant enzyme V28I) [Notothenia coriiceps]; 40.8 °C (T-value, wild-type enzyme) [Poecilia reticulata]; 41.4 °C (T-value, mutant enzyme V118I/V173I) [Notothenia coriiceps]; 43 °C (T-value, wild-type enzyme) [Xiphophorus maculatus]; 45.1 °C (T-value, mutant enzyme V28I/V118I/V173I) [Notothenia coriiceps]; 45.1 °C (T-value, wild-type enzyme) [Danio rerio]; 55.8 °C (T-value, wild-type enzyme, in presence of P1,P5-di(adenosine 5')-pentaphosphate) [Notothenia coriiceps]; 56.5 °C (T-value, mutant enzyme I28V/I118V/I173V, in presence of P1,P5-di(adenosine 5')-pentaphosphate) [Danio rerio]; 60.3 °C (T-value, mutant enzyme V28I/V118I/V173I, in presence of P1,P5-di(adenosine 5')-pentaphosphate) [Notothenia coriiceps]; 61.8 °C (T-value, wild-type enzyme, in presence of P1,P5-di(adenosine 5')-pentaphosphate) [Danio rerio]
Stability: P1,P5-di(adenosine 5')-pentaphosphate binding stabilizes the enzyme [Notothenia coriiceps, Poecilia reticulata, Xiphophorus maculatus, Danio rerio]
Crystal structure: sitting-drop method [Notothenia coriiceps, Danio rerio]
Cloning: expression in Escherichia coli [Danio rerio, Notothenia coriiceps, Poecilia reticulata, Xiphophorus maculatus]